iEcDH1_1363: Histidine metabolism
Organism: Escherichia coli DH1
11 reactions and 9 genes.
The model file names no subsystems; reactions are grouped by the subsystem or pathway that their identifiers have in BiGG, VMH, KEGG or MetaCyc, so a group may be only a fragment of its pathway.

1. Phosphoribosylpyrophosphate synthetase (PRPPS), EC 2.7.6.1
   ATP + Alpha-D-Ribose 5-phosphate <=> AMP + H+ + 5-Phospho-alpha-D-ribose 1-diphosphate  (cytosol)
   Genes: EcDH1_2440

2. ATP phosphoribosyltransferase (ATPPRT), EC 2.4.2.17
   ATP + 5-Phospho-alpha-D-ribose 1-diphosphate => Diphosphate + 1-(5-Phosphoribosyl)-ATP  (cytosol)
   Genes: EcDH1_1638

3. Phosphoribosyl-ATP pyrophosphatase (PRATPP), EC 3.6.1.31
   H2O + 1-(5-Phosphoribosyl)-ATP => H+ + Diphosphate + 1-(5-Phosphoribosyl)-AMP  (cytosol)
   Genes: EcDH1_1631

4. Phosphoribosyl-AMP cyclohydrolase (PRAMPC), EC 3.5.4.19
   H2O + 1-(5-Phosphoribosyl)-AMP => 1-(5-Phosphoribosyl)-5-[(5-phosphoribosylamino)methylideneamino]imidazole-4-carboxamide  (cytosol)
   Genes: EcDH1_1631

5. 1-(5-phosphoribosyl)-5-[(5-phosphoribosylamino)methylideneamino)imidazole-4-carboxamide isomerase (PRMICI), EC 5.3.1.16
   1-(5-Phosphoribosyl)-5-[(5-phosphoribosylamino)methylideneamino]imidazole-4-carboxamide <=> 5-[(5-phospho-1-deoxyribulos-1-ylamino)methylideneamino]-1-(5-phosphoribosyl)imidazole-4-carboxamide  (cytosol)
   Genes: EcDH1_1633

6. Imidazole-glycerol-3-phosphate synthase (IG3PS), EC 4.1.3.-, 2.4.2.-
   L-Glutamine + 5-[(5-phospho-1-deoxyribulos-1-ylamino)methylideneamino]-1-(5-phosphoribosyl)imidazole-4-carboxamide => 5-Amino-1-(5-Phospho-D-ribosyl)imidazole-4-carboxamide + D-erythro-1-(Imidazol-4-yl)glycerol 3-phosphate + L-Glutamate + H+  (cytosol)
   Genes: EcDH1_1634 and EcDH1_1632

7. Imidazoleglycerol-phosphate dehydratase (IGPDH), EC 4.2.1.19
   D-erythro-1-(Imidazol-4-yl)glycerol 3-phosphate => H2O + 3-(Imidazol-4-yl)-2-oxopropyl phosphate  (cytosol)
   Genes: EcDH1_1635

8. Histidinol-phosphate transaminase (HSTPT), EC 2.6.1.9
   L-Glutamate + 3-(Imidazol-4-yl)-2-oxopropyl phosphate => 2-Oxoglutarate + L-Histidinol phosphate  (cytosol)
   Genes: EcDH1_1636

9. Histidinol-phosphatase (HISTP), EC 3.1.3.15
   H2O + L-Histidinol phosphate => L-Histidinol + Phosphate  (cytosol)
   Genes: EcDH1_1635

10. Histidinol dehydrogenase (HISTD), EC 1.1.1.23
   H2O + L-Histidinol + 2 NAD+ => 3 H+ + L-Histidine + 2 NADH  (cytosol)
   Genes: EcDH1_1637

11. Urocanase (URCN), EC 4.2.1.49
   H2O + Urocanate => 4-Imidazolone-5-propanoate  (cytosol) Closed in the default model.